Reaction class: C1x-C8x:*-*:C1y+C2y-C8x+C8y; C1y-C8x:O1a-*:C1x+C1y-C8x+C8y; C1y-C8y:*-*:C1y+C5x+O1a-C8x+C8y+O1a; C5x-C8y:*-*:C1y+C2x+O5x-C8y+C8x+O1a
KEGG reaction class RC00568 (atom-type changes at the reaction centre, the different atoms and the matched atoms)

## Substrate-product pairs
  3,4-Dihydroxybenzoate / 3-Dehydroshikimate

## Reactions
  3-Dehydroshikimate <=> 3,4-Dihydroxybenzoate + H2O (R01627)

## Pathways
  Phenylalanine, tyrosine and tryptophan biosynthesis (rn00400)
  Biosynthesis of various siderophores (rn00975)
  Metabolic pathways (rn01100)
  Biosynthesis of secondary metabolites (rn01110)

## Orthologs
  3-dehydroshikimate dehydratase [EC:4.2.1.118] (K09483)
  3-dehydroshikimate dehydratase [EC:4.2.1.118] (K15652)
  3-dehydroshikimate dehydratase [EC:4.2.1.118] (K26400)
